A biochemical reaction

## Equation
Biochanin A-beta-D-glucoside + Malonyl-CoA <=> Biochanin A 7-O-(6-O-malonyl-beta-D-glucoside) + CoA

## Compounds
  CoA (C00010, C21H36N7O16P3S)
  Malonyl-CoA (C00083, C24H38N7O19P3S)
  Biochanin A-beta-D-glucoside (C05376, C22H22O10)
  Biochanin A 7-O-(6-O-malonyl-beta-D-glucoside) (C12625, C25H24O13)

## Substrate-product pairs
  CoA / Malonyl-CoA (RC00004)
  Biochanin A-beta-D-glucoside / Biochanin A 7-O-(6-O-malonyl-beta-D-glucoside) (RC00041)

## Pathways
  Isoflavonoid biosynthesis (map00943)

This reaction is malonyl-CoA:isoflavone-7-O-beta-D-glucoside 6''-O-malonyltransferase.
KEGG reaction R06796

## Enzymes
  isoflavone-7-O-beta-glucoside 6''-O-malonyltransferase (EC 2.3.1.115)

## Orthologs
  isoflavone 7-O-glucoside-6''-O-malonyltransferase (IF7MAT, K13264)

## Comment
  isoflavone-7-O-beta-glucoside 6''-O-malonyltransferase

## Cross-references
  RHEA: 15584
